Nanotubes, Carbon (part 5 of 7)
Mus musculus, Comparative Toxicogenomics Database, MeSH D037742

- [Nanotubes, Carbon co-treated with Antigens, Dermatophagoides] results in increased expression of CCL11 mRNA (PMID 37580758)
- [Methylcholanthrene co-treated with Nanotubes, Carbon] results in decreased expression of CCL19 mRNA (PMID 25926378)
- Nanotubes, Carbon promotes the reaction [Antigens, Dermatophagoides results in increased expression of CCL2 mRNA] (PMID 26091108)
- Nanotubes, Carbon promotes the reaction [Doxorubicin results in increased expression of CCL2 protein] (PMID 32068018)
- [TBX21 gene mutant form results in increased susceptibility to Nanotubes, Carbon] which results in increased expression of CCL2 protein (PMID 24499286)
- CCR5 gene mutant form affects the susceptibility to Nanotubes, Carbon (PMID 22438032)
- [Nanotubes, Carbon co-treated with Aluminum Oxide] results in increased secretion of CD14 protein (PMID 25598225)
- CD47 gene affects the susceptibility to Nanotubes, Carbon (PMID 29788500)
- Nanotubes, Carbon promotes the reaction [Doxorubicin results in increased expression of CD86 protein] (PMID 32068018)
- [Methylcholanthrene co-treated with Nanotubes, Carbon] results in decreased expression of CD96 mRNA (PMID 25926378)
- [Methylcholanthrene co-treated with Nanotubes, Carbon] results in decreased expression of CDH5 mRNA (PMID 25926378)
- [Dibutyl Phthalate co-treated with Nanotubes, Carbon] results in increased expression of CELA2A protein (PMID 34864091)
- [Methylcholanthrene co-treated with Nanotubes, Carbon] results in decreased expression of CHFR mRNA (PMID 25926378)
- [Methylcholanthrene co-treated with Nanotubes, Carbon] results in decreased expression of CHIC2 mRNA (PMID 25926378)
- [Nanotubes, Carbon co-treated with Aluminum Oxide] results in increased secretion of CLU protein (PMID 25598225)
- [Methylcholanthrene co-treated with Nanotubes, Carbon] results in decreased expression of CMIP mRNA (PMID 25926378)
- [Dibutyl Phthalate co-treated with Nanotubes, Carbon] results in decreased expression of COL6A1 protein (PMID 34864091)
- [Dibutyl Phthalate co-treated with Nanotubes, Carbon] results in decreased expression of COL6A3 protein (PMID 34864091)
- [Dibutyl Phthalate co-treated with Nanotubes, Carbon] results in decreased expression of CP protein (PMID 34864091)
- [Dibutyl Phthalate co-treated with Nanotubes, Carbon] results in increased expression of CPT1A protein (PMID 38285958)
- F2RL1 gene mutant form promotes the reaction [[Nanotubes, Carbon co-treated with Antigens, Dermatophagoides] results in increased expression of CXCL1 protein] (PMID 37580758)
- [Nanotubes, Carbon co-treated with Antigens, Dermatophagoides] results in increased expression of CXCL1 mRNA (PMID 26091108)
- [Nanotubes, Carbon co-treated with Antigens, Dermatophagoides] results in increased expression of CXCL2 mRNA (PMID 26091108)
- IL1B protein promotes the reaction [[Doxorubicin co-treated with Nanotubes, Carbon] results in increased expression of CXCL9 mRNA] (PMID 32068018)
- Nanotubes, Carbon promotes the reaction [Doxorubicin results in increased expression of CXCL9 mRNA] (PMID 32068018)
- TNF protein promotes the reaction [[Doxorubicin co-treated with Nanotubes, Carbon] results in increased expression of CXCL9 mRNA] (PMID 32068018)
- [Vancomycin co-treated with Neomycin co-treated with Cilastatin, Imipenem Drug Combination] inhibits the reaction [Nanotubes, Carbon promotes the reaction [Doxorubicin results in increased expression of CXCL9 mRNA]] (PMID 32068018)
- [Nanotubes, Carbon co-treated with Dibutyl Phthalate] affects the expression of CYP11A1 mRNA (PMID 37505531)
- [Nanotubes, Carbon co-treated with Dibutyl Phthalate] affects the expression of CYP17A1 mRNA (PMID 37505531)
- [Dibutyl Phthalate co-treated with Nanotubes, Carbon] results in increased expression of EIF3D protein (PMID 34864091)
- [Nanotubes, Carbon co-treated with Polyethylene Glycols] results in increased expression of ETFA protein (PMID 28807745)
- F2RL1 gene mutant form promotes the reaction [[Nanotubes, Carbon co-treated with Antigens, Dermatophagoides] results in increased phosphorylation of RELA protein] (PMID 37580758)
- [Methylcholanthrene co-treated with Nanotubes, Carbon] results in decreased expression of FABP4 mRNA (PMID 25926378)
- [Methylcholanthrene co-treated with Nanotubes, Carbon] results in decreased expression of FCRL5 mRNA (PMID 25926378)
- [Nanotubes, Carbon co-treated with Aluminum Oxide] results in increased secretion of FGB protein (PMID 25598225)
- [STAT1 protein affects the susceptibility to [Ovalbumin co-treated with Nanotubes, Carbon]] which affects the expression of FOXP3 mRNA (PMID 25807359)
- [Dibutyl Phthalate co-treated with Nanotubes, Carbon] results in decreased expression of G6PC1 protein (PMID 38285958)
- [Nanotubes, Carbon co-treated with Polyethylene Glycols] results in increased expression of GNMT protein (PMID 28807745)
- [Dibutyl Phthalate co-treated with Nanotubes, Carbon] results in increased expression of GOT1 protein (PMID 38285958)
- [Dibutyl Phthalate co-treated with Nanotubes, Carbon] results in increased expression of GPT protein (PMID 38285958)
- [Dibutyl Phthalate co-treated with Nanotubes, Carbon] results in decreased expression of GSTO1 protein (PMID 34864091)
- Nanotubes, Carbon inhibits the reaction [Doxorubicin results in decreased expression of HAX1 protein] (PMID 32068018)
- [Dibutyl Phthalate co-treated with Nanotubes, Carbon] results in increased expression of HBB-BS protein (PMID 34864091)
- 2',3'-dialdehyde ATP inhibits the reaction [Nanotubes, Carbon results in increased secretion of HMGB1 protein] (PMID 31504961)
- Adenosine Triphosphate promotes the reaction [Nanotubes, Carbon results in increased secretion of HMGB1 protein] (PMID 31504961)
- Nanotubes, Carbon promotes the reaction [Doxorubicin results in increased expression of HMGB1 protein] (PMID 32068018)
- Nanotubes, Carbon results in increased localization of and results in increased secretion of HMGB1 protein (PMID 31504961)
- P2RX7 protein affects the reaction [Nanotubes, Carbon results in increased secretion of HMGB1 protein] (PMID 31504961)
- [Methylcholanthrene co-treated with Nanotubes, Carbon] results in decreased expression of HSCB mRNA (PMID 25926378)
- [Nanotubes, Carbon co-treated with Dibutyl Phthalate] results in decreased expression of HSD17B3 mRNA (PMID 37505531)
- [Nanotubes, Carbon co-treated with Dibutyl Phthalate] affects the expression of HSD3B1 mRNA (PMID 37505531)
- [Methylcholanthrene co-treated with Nanotubes, Carbon] results in decreased expression of IGH-VJ558 mRNA (PMID 25926378)
- [Methylcholanthrene co-treated with Nanotubes, Carbon] results in decreased expression of IGKV4-91 mRNA (PMID 25926378)
- [Nanotubes, Carbon co-treated with Ovalbumin] results in increased expression of IL10 mRNA (PMID 25807359)
- STAT1 protein affects the reaction [[Nanotubes, Carbon co-treated with Ovalbumin] results in increased expression of IL10 mRNA] (PMID 25807359)
- [Antigens, Dermatophagoides co-treated with Nanotubes, Carbon] results in increased expression of IL13 mRNA (PMID 26091108)
- [Nanotubes, Carbon co-treated with Ovalbumin] results in increased expression of IL13 protein (PMID 25807359)
- STAT1 protein affects the reaction [[Nanotubes, Carbon co-treated with Ovalbumin] results in increased expression of IL13 protein] (PMID 25807359)
- [Methylcholanthrene co-treated with Nanotubes, Carbon] results in decreased expression of IL18R1 mRNA (PMID 25926378)
- [Aluminum Oxide co-treated with Nanotubes, Carbon] results in decreased secretion of IL1B protein (PMID 25216247)
- Aluminum Oxide inhibits the reaction [Nanotubes, Carbon results in increased secretion of IL1B protein] (PMID 25216247)
- [Antigens, Dermatophagoides co-treated with Nanotubes, Carbon] results in increased expression of IL1B mRNA (PMID 26091108)
- Antigens, Dermatophagoides inhibits the reaction [Nanotubes, Carbon results in increased secretion of IL1B protein] (PMID 26091108)
- IL1B protein promotes the reaction [[Doxorubicin co-treated with Nanotubes, Carbon] results in increased expression of NOS2 mRNA] (PMID 32068018)
- IL1B protein promotes the reaction [[Doxorubicin co-treated with Nanotubes, Carbon] results in increased expression of TNF protein] (PMID 32068018)
- [Nanotubes, Carbon co-treated with Ovalbumin] results in increased expression of IL1B protein (PMID 25807359)
- Nanotubes, Carbon promotes the reaction [Doxorubicin results in increased expression of IL1B protein] (PMID 32068018)
- STAT1 protein affects the reaction [[Nanotubes, Carbon co-treated with Ovalbumin] results in increased expression of IL1B protein] (PMID 25807359)
- TNF protein promotes the reaction [[Doxorubicin co-treated with Nanotubes, Carbon] results in increased expression of IL1B protein] (PMID 32068018)
- [Vancomycin co-treated with Neomycin co-treated with Cilastatin, Imipenem Drug Combination] inhibits the reaction [Nanotubes, Carbon promotes the reaction [Doxorubicin results in increased expression of IL1B protein]] (PMID 32068018)
- [Antigens, Dermatophagoides co-treated with Nanotubes, Carbon] results in increased expression of IL5 mRNA (PMID 26091108)
- [Nanotubes, Carbon co-treated with Ovalbumin] results in increased expression of IL5 protein (PMID 25807359)
- STAT1 protein affects the reaction [[Nanotubes, Carbon co-treated with Ovalbumin] results in increased expression of IL5 protein] (PMID 25807359)
- [Aluminum Oxide co-treated with Nanotubes, Carbon] results in increased secretion of IL6 protein (PMID 25216247)
- [Dibutyl Phthalate co-treated with Nanotubes, Carbon] results in increased expression of IL6 protein (PMID 38285958)
- [Methylcholanthrene co-treated with Nanotubes, Carbon] results in decreased expression of IL6ST mRNA (PMID 25926378)
- [Methylcholanthrene co-treated with Nanotubes, Carbon] results in decreased expression of IL7R mRNA (PMID 25926378)
- [Nanotubes, Carbon co-treated with Polyethylene Glycols] results in increased expression of INMT protein (PMID 28807745)
- [Nanotubes, Carbon co-treated with Polysorbates] results in increased expression of INMT protein (PMID 28807745)
- Glyburide inhibits the reaction [Nanotubes, Carbon inhibits the reaction [Glucose results in increased secretion of INS1 protein]] (PMID 29658312)
- Nanotubes, Carbon inhibits the reaction [Glucose results in increased secretion of INS1 protein] (PMID 29658312)
- naringin inhibits the reaction [Nanotubes, Carbon inhibits the reaction [Glucose results in increased secretion of INS1 protein]] (PMID 29658312)
- [Nanotubes, Carbon co-treated with Aluminum Oxide] results in increased secretion of ITIH4 protein (PMID 25598225)
- [Dibutyl Phthalate co-treated with Nanotubes, Carbon] results in increased expression of JAK2 protein (PMID 38285958)
- [Methylcholanthrene co-treated with Nanotubes, Carbon] results in decreased expression of KDR mRNA (PMID 25926378)
- [Nanotubes, Carbon co-treated with Aluminum Oxide] results in increased secretion of KLK1B16 protein (PMID 25598225)
- [Methylcholanthrene co-treated with Nanotubes, Carbon] results in decreased expression of KRT6A mRNA (PMID 25926378)
- [Methylcholanthrene co-treated with Nanotubes, Carbon] results in increased expression of KRT6A mRNA (PMID 25926378)
- [Nanotubes, Carbon co-treated with Aluminum Oxide] results in increased secretion of LCN2 protein (PMID 25598225)
- [Methylcholanthrene co-treated with Nanotubes, Carbon] results in increased expression of LMTK2 mRNA (PMID 25926378)
- [Nanotubes, Carbon co-treated with Aluminum Oxide] results in increased secretion of LTF protein (PMID 25598225)
- [Dibutyl Phthalate co-treated with Nanotubes, Carbon] results in decreased expression of LUM protein (PMID 34864091)
- MARCO protein results in increased uptake of Nanotubes, Carbon (PMID 22209804)
- [Methylcholanthrene co-treated with Nanotubes, Carbon] results in increased expression of MIR101B mRNA (PMID 25926378)
- [Methylcholanthrene co-treated with Nanotubes, Carbon] results in increased expression of MIR122 mRNA (PMID 25926378)
- [Methylcholanthrene co-treated with Nanotubes, Carbon] results in increased expression of MIR144 mRNA (PMID 25926378)
- [Methylcholanthrene co-treated with Nanotubes, Carbon] results in increased expression of MIR15A mRNA (PMID 25926378)
- [Methylcholanthrene co-treated with Nanotubes, Carbon] results in increased expression of MIR18B mRNA (PMID 25926378)
- [Methylcholanthrene co-treated with Nanotubes, Carbon] results in decreased expression of MIR191 mRNA (PMID 25926378)
- [Methylcholanthrene co-treated with Nanotubes, Carbon] results in increased expression of MIR19A mRNA (PMID 25926378)
- [Methylcholanthrene co-treated with Nanotubes, Carbon] results in decreased expression of MIR203 mRNA (PMID 25926378)
- [Methylcholanthrene co-treated with Nanotubes, Carbon] results in decreased expression of MIR206 mRNA (PMID 25926378)
- [Methylcholanthrene co-treated with Nanotubes, Carbon] results in increased expression of MIR210 mRNA (PMID 25926378)
- Rosiglitazone inhibits the reaction [Nanotubes, Carbon results in increased expression of MIR27B mRNA] (PMID 32976959)
- [Methylcholanthrene co-treated with Nanotubes, Carbon] results in increased expression of MIR29C mRNA (PMID 25926378)
- [Methylcholanthrene co-treated with Nanotubes, Carbon] results in decreased expression of MIR3102 mRNA (PMID 25926378)
- [Methylcholanthrene co-treated with Nanotubes, Carbon] results in decreased expression of MIR32 mRNA (PMID 25926378)
- [Methylcholanthrene co-treated with Nanotubes, Carbon] results in increased expression of MIR340 mRNA (PMID 25926378)
- [Methylcholanthrene co-treated with Nanotubes, Carbon] results in increased expression of MIR345 mRNA (PMID 25926378)
- [Methylcholanthrene co-treated with Nanotubes, Carbon] results in decreased expression of MIR449A mRNA (PMID 25926378)
- [Methylcholanthrene co-treated with Nanotubes, Carbon] results in decreased expression of MIR466O mRNA (PMID 25926378)
- [Methylcholanthrene co-treated with Nanotubes, Carbon] results in decreased expression of MIR5099 mRNA (PMID 25926378)
- [Methylcholanthrene co-treated with Nanotubes, Carbon] results in increased expression of MIR5112 mRNA (PMID 25926378)
- [Methylcholanthrene co-treated with Nanotubes, Carbon] results in increased expression of MIR5119 mRNA (PMID 25926378)
- [Methylcholanthrene co-treated with Nanotubes, Carbon] results in decreased expression of MIR5121 mRNA (PMID 25926378)
- [Methylcholanthrene co-treated with Nanotubes, Carbon] results in increased expression of MIR5131 mRNA (PMID 25926378)
- [Methylcholanthrene co-treated with Nanotubes, Carbon] results in decreased expression of MIR574 mRNA (PMID 25926378)
- [Methylcholanthrene co-treated with Nanotubes, Carbon] results in decreased expression of MIR6348 mRNA (PMID 25926378)
- [Methylcholanthrene co-treated with Nanotubes, Carbon] results in decreased expression of MIR669K mRNA (PMID 25926378)
- [Methylcholanthrene co-treated with Nanotubes, Carbon] results in decreased expression of MIR672 mRNA (PMID 25926378)
- [Methylcholanthrene co-treated with Nanotubes, Carbon] results in decreased expression of MPL mRNA (PMID 25926378)
- [Nanotubes, Carbon co-treated with Aluminum Oxide] results in increased secretion of MPO protein (PMID 25598225)
- MSR1 protein affects the susceptibility to Nanotubes, Carbon (PMID 22664788)
- [Methylcholanthrene co-treated with Nanotubes, Carbon] results in increased expression of MTHFD2 mRNA (PMID 25926378)
- [Methylcholanthrene co-treated with Nanotubes, Carbon] results in increased expression of MYH7 mRNA (PMID 25926378)
- [Methylcholanthrene co-treated with Nanotubes, Carbon] results in decreased expression of MYL9 mRNA (PMID 25926378)
- [Dibutyl Phthalate co-treated with Nanotubes, Carbon] results in decreased expression of NAGA protein (PMID 34864091)
- Nanotubes, Carbon promotes the reaction [Doxorubicin results in increased expression of NFKBIA protein modified form] (PMID 32068018)
- Nanotubes, Carbon promotes the reaction [Doxorubicin results in increased expression of NOS2 mRNA] (PMID 32068018)
- TNF protein promotes the reaction [[Doxorubicin co-treated with Nanotubes, Carbon] results in increased expression of NOS2 mRNA] (PMID 32068018)
- [Vancomycin co-treated with Neomycin co-treated with Cilastatin, Imipenem Drug Combination] inhibits the reaction [Nanotubes, Carbon promotes the reaction [Doxorubicin results in increased expression of NOS2 mRNA]] (PMID 32068018)
- [Dibutyl Phthalate co-treated with Nanotubes, Carbon] results in decreased expression of NUP85 protein (PMID 34864091)
- [Methylcholanthrene co-treated with Nanotubes, Carbon] results in increased expression of OR13A18 mRNA (PMID 25926378)
- [Methylcholanthrene co-treated with Nanotubes, Carbon] results in increased expression of OR4D5 mRNA (PMID 25926378)
- [Nanotubes, Carbon co-treated with Antigens, Dermatophagoides] results in increased expression of PDGFA mRNA (PMID 26091108)
- [Nanotubes, Carbon co-treated with Antigens, Dermatophagoides] results in increased expression of PDGFB mRNA (PMID 26091108)
- [Dibutyl Phthalate co-treated with Nanotubes, Carbon] results in increased expression of PDLIM5 protein (PMID 34864091)
- [Dibutyl Phthalate co-treated with Nanotubes, Carbon] results in decreased expression of PDLIM7 protein (PMID 34864091)
- [Methylcholanthrene co-treated with Nanotubes, Carbon] results in decreased expression of PF4 mRNA (PMID 25926378)
- [Dibutyl Phthalate co-treated with Nanotubes, Carbon] results in increased expression of PPARA protein (PMID 38285958)
- [Methylcholanthrene co-treated with Nanotubes, Carbon] results in decreased expression of PPP4R2 mRNA (PMID 25926378)
- [Methylcholanthrene co-treated with Nanotubes, Carbon] results in decreased expression of PRDM9 mRNA (PMID 25926378)
- [Nanotubes, Carbon co-treated with Polysorbates] results in increased expression of PRDX2 protein (PMID 28807745)
- [Nanotubes, Carbon co-treated with Polysorbates] results in increased expression of PRDX6 protein (PMID 28807745)
- [Dibutyl Phthalate co-treated with Nanotubes, Carbon] results in increased expression of PSMC4 protein (PMID 34864091)
- fucoidan inhibits the reaction [Nanotubes, Carbon inhibits the reaction [endotoxin, Escherichia coli results in increased expression of PTGS2 protein]] (PMID 17709331)
- [Nanotubes, Carbon co-treated with PTGS2 gene mutant form] results in increased abundance of Prostaglandin D2 (PMID 23642096)
- Nanotubes, Carbon inhibits the reaction [endotoxin, Escherichia coli results in increased expression of PTGS2 protein] (PMID 17709331)
- Poloxamer inhibits the reaction [Nanotubes, Carbon inhibits the reaction [endotoxin, Escherichia coli results in increased expression of PTGS2 protein]] (PMID 17709331)
- PTGS2 gene mutant form results in increased susceptibility to Nanotubes, Carbon (PMID 23642096)
- [PTGS2 gene mutant form results in increased susceptibility to Nanotubes, Carbon] which results in increased abundance of Prostaglandin D2 (PMID 23642096)
- [PTGS2 gene mutant form results in increased susceptibility to Nanotubes, Carbon] which results in increased abundance of Thromboxane B2 (PMID 23642096)
- U 0126 inhibits the reaction [Nanotubes, Carbon results in increased expression of PTGS2 protein] (PMID 22571318)
- Nanotubes, Carbon promotes the reaction [Doxorubicin results in increased expression of RELA protein modified form] (PMID 32068018)
- [Nanotubes, Carbon co-treated with Polyethylene Glycols] results in increased expression of RGN protein (PMID 28807745)
- [Methylcholanthrene co-treated with Nanotubes, Carbon] results in decreased expression of RIN3 mRNA (PMID 25926378)
- [Dibutyl Phthalate co-treated with Nanotubes, Carbon] results in increased expression of RPL4 protein (PMID 34864091)
- [Dibutyl Phthalate co-treated with Nanotubes, Carbon] results in increased expression of RPS15 protein (PMID 34864091)
- [Methylcholanthrene co-treated with Nanotubes, Carbon] results in decreased expression of RRM1 mRNA (PMID 25926378)
- [Nanotubes, Carbon co-treated with Aluminum Oxide] results in increased secretion of S100A8 protein (PMID 25598225)
- [Nanotubes, Carbon co-treated with Aluminum Oxide] results in increased secretion of S100A9 protein (PMID 25598225)
- [Methylcholanthrene co-treated with Nanotubes, Carbon] results in decreased expression of SAP30BP mRNA (PMID 25926378)
- [Methylcholanthrene co-treated with Nanotubes, Carbon] results in decreased expression of SBNO1 mRNA (PMID 25926378)
- [Dibutyl Phthalate co-treated with Nanotubes, Carbon] results in decreased expression of SCAF8 protein (PMID 34864091)
- [Methylcholanthrene co-treated with Nanotubes, Carbon] results in decreased expression of SCAMP2 mRNA (PMID 25926378)
- [Nanotubes, Carbon co-treated with Polyethylene Glycols] results in decreased expression of SELENBP1 protein (PMID 28807745)
- [Nanotubes, Carbon co-treated with Polysorbates] results in decreased expression of SELENBP1 protein (PMID 28807745)
- [Dibutyl Phthalate co-treated with Nanotubes, Carbon] results in increased expression of SH3BGRL protein (PMID 34864091)
- [Methylcholanthrene co-treated with Nanotubes, Carbon] results in decreased expression of SIRT2 mRNA (PMID 25926378)
- [Dibutyl Phthalate co-treated with Nanotubes, Carbon] results in decreased expression of SLC25A1 protein (PMID 34864091)
- [Dibutyl Phthalate co-treated with Nanotubes, Carbon] results in increased expression of SLC2A2 protein (PMID 38285958)
- [Methylcholanthrene co-treated with Nanotubes, Carbon] results in decreased expression of SLCO1A4 mRNA (PMID 25926378)
- [Methylcholanthrene co-treated with Nanotubes, Carbon] results in increased expression of SLY mRNA (PMID 25926378)
- [Methylcholanthrene co-treated with Nanotubes, Carbon] results in increased expression of SMOK2A mRNA (PMID 25926378)
- [Methylcholanthrene co-treated with Nanotubes, Carbon] results in decreased expression of SNORD116 mRNA (PMID 25926378)
- [Methylcholanthrene co-treated with Nanotubes, Carbon] results in increased expression of SOCS2 mRNA (PMID 25926378)
- [Aluminum Oxide co-treated with Nanotubes, Carbon] results in increased secretion of SPP1 protein (PMID 25216247)
- Aluminum Oxide inhibits the reaction [Nanotubes, Carbon results in increased expression of SPP1 mRNA] (PMID 25216247)
- Aluminum Oxide inhibits the reaction [Nanotubes, Carbon results in increased secretion of SPP1 protein] (PMID 25216247)
- [Ovalbumin co-treated with Nanotubes, Carbon] results in increased expression of SPP1 protein (PMID 25807359)
- STAT1 protein affects the reaction [[Ovalbumin co-treated with Nanotubes, Carbon] results in increased expression of SPP1 protein] (PMID 25807359)
- [Methylcholanthrene co-treated with Nanotubes, Carbon] results in increased expression of SSTY1 mRNA (PMID 25926378)
- STAT1 protein affects the reaction [[Nanotubes, Carbon co-treated with Ovalbumin] results in increased expression of TGFB1 protein] (PMID 25807359)
- STAT1 protein affects the reaction [[Ovalbumin co-treated with Nanotubes, Carbon] results in increased expression of TNF protein] (PMID 25807359)
- [STAT1 protein affects the susceptibility to Nanotubes, Carbon] affects the reaction [Ovalbumin results in increased expression of TNF protein] (PMID 25807359)
- [Dibutyl Phthalate co-treated with Nanotubes, Carbon] results in increased expression of STAT3 protein (PMID 38285958)
- [Methylcholanthrene co-treated with Nanotubes, Carbon] results in decreased expression of STAT3 mRNA (PMID 25926378)
- [Dibutyl Phthalate co-treated with Nanotubes, Carbon] results in increased expression of STAT6 protein (PMID 34864091)
- [Dibutyl Phthalate co-treated with Nanotubes, Carbon] results in decreased expression of SUPT16 protein (PMID 34864091)
- [Dibutyl Phthalate co-treated with Nanotubes, Carbon] results in increased expression of SUPT5 protein (PMID 34864091)
- TBX21 gene mutant form results in increased susceptibility to Nanotubes, Carbon (PMID 24499286)
- [Nanotubes, Carbon co-treated with Antigens, Dermatophagoides] results in increased expression of TGFB1 mRNA (PMID 26091108)
- [Nanotubes, Carbon co-treated with Ovalbumin] results in increased expression of TGFB1 protein (PMID 25807359)
- Nanotubes, Carbon promotes the reaction [Doxorubicin results in increased expression of TLR4 protein] (PMID 32068018)
- [Aluminum Oxide co-treated with Nanotubes, Carbon] results in increased expression of TNF mRNA (PMID 25216247)
- [Dibutyl Phthalate co-treated with Nanotubes, Carbon] results in increased expression of TNF protein (PMID 38285958)
- Nanotubes, Carbon promotes the reaction [Doxorubicin results in increased expression of TNF protein] (PMID 32068018)
- [Ovalbumin co-treated with Nanotubes, Carbon] results in increased expression of TNF protein (PMID 25807359)
- [Vancomycin co-treated with Neomycin co-treated with Cilastatin, Imipenem Drug Combination] inhibits the reaction [Nanotubes, Carbon promotes the reaction [Doxorubicin results in increased expression of TNF protein]] (PMID 32068018)
- [Methylcholanthrene co-treated with Nanotubes, Carbon] results in decreased expression of TNFRSF23 mRNA (PMID 25926378)
- [Nanotubes, Carbon co-treated with Polysorbates] results in increased expression of TRAP1 protein (PMID 28807745)
- [Methylcholanthrene co-treated with Nanotubes, Carbon] affects the expression of VWF mRNA (PMID 25926378)

Effects on cell and tissue processes:
- [Nanotubes, Carbon co-treated with Ovalbumin] results in increased apoptotic process, in Lung (PMID 25807359)
- Nanotubes, Carbon results in increased apoptotic process, in Pulmonary Alveoli, Macrophages (PMID 32976959)
- STAT1 protein affects the reaction [[Nanotubes, Carbon co-treated with Ovalbumin] results in increased apoptotic process], in Lung (PMID 25807359)
- Nanotubes, Carbon results in decreased ATP biosynthetic process, in Macrophages, Cell Line (PMID 24929217)
- Nanotubes, Carbon results in decreased ATP biosynthetic process, in Spermatocytes, Cell Line, Mitochondria (PMID 27248475)
- GJA1 protein modified form inhibits the reaction [Nanotubes, Carbon results in increased ATP export], in Brain, Microvessels, Endothelial Cells, Cell Line, Transformed (PMID 32413421)
- Nanotubes, Carbon results in increased ATP export, in Brain, Microvessels, Endothelial Cells, Cell Line, Transformed (PMID 32413421)
- PANX1 protein modified form inhibits the reaction [Nanotubes, Carbon results in increased ATP export], in Brain, Microvessels, Endothelial Cells, Cell Line, Transformed (PMID 32413421)
- Nanotubes, Carbon promotes the reaction [Doxorubicin results in increased biological process involved in symbiotic interaction], in Intestines (PMID 32068018)
- Nanotubes, Carbon promotes the reaction [[Doxorubicin results in increased biological process involved in symbiotic interaction] which results in increased abundance of Lipopolysaccharides], in Serum (PMID 32068018)
- Nanotubes, Carbon promotes the reaction [[Doxorubicin results in increased biological process involved in symbiotic interaction] which results in increased abundance of Lipopolysaccharides], in Feces (PMID 32068018)
- [Vancomycin co-treated with Neomycin co-treated with Cilastatin, Imipenem Drug Combination] inhibits the reaction [Nanotubes, Carbon promotes the reaction [Doxorubicin results in increased biological process involved in symbiotic interaction]], in Intestines (PMID 32068018)
- [Vancomycin co-treated with Neomycin co-treated with Cilastatin, Imipenem Drug Combination] inhibits the reaction [Nanotubes, Carbon promotes the reaction [[Doxorubicin results in increased biological process involved in symbiotic interaction] which results in increased abundance of Lipopolysaccharides]], in Feces (PMID 32068018)
- [Vancomycin co-treated with Neomycin co-treated with Cilastatin, Imipenem Drug Combination] inhibits the reaction [Nanotubes, Carbon promotes the reaction [[Doxorubicin results in increased biological process involved in symbiotic interaction] which results in increased abundance of Lipopolysaccharides]], in Serum (PMID 32068018)
- Nanotubes, Carbon results in decreased cell population proliferation, in Macrophages, Cell Line (PMID 24929217)
- Nanotubes, Carbon results in increased cell population proliferation, in Neutrophils (PMID 24929217)
- Nanotubes, Carbon results in increased cell population proliferation, in Lymphocytes (PMID 24929217)
- Nanotubes, Carbon results in increased cell population proliferation, in Eosinophils (PMID 24929217)
- Nanotubes, Carbon results in increased cell population proliferation, in Lung (PMID 24929217)
- Nanotubes, Carbon results in increased cell population proliferation, in Pleural Cavity, Epithelium (PMID 29112861)
- Glyburide inhibits the reaction [Nanotubes, Carbon results in decreased cellular metabolic process], in Islets of Langerhans (PMID 29658312)
- Nanotubes, Carbon results in decreased cellular metabolic process, in Islets of Langerhans (PMID 29658312)
- naringin inhibits the reaction [Nanotubes, Carbon results in decreased cellular metabolic process], in Islets of Langerhans (PMID 29658312)
- Nanotubes, Carbon results in decreased cellular respiration, in Spermatocytes, Cell Line, Mitochondria (PMID 27248475)
- Nanotubes, Carbon results in decreased cellular respiration, in Lung, Mitochondria (PMID 32976959)
- Nanotubes, Carbon results in increased cellular response to DNA damage stimulus, in Lung (PMID 25554681)
- Nanotubes, Carbon results in increased cellular response to DNA damage stimulus, in Pleural Cavity, Epithelium (PMID 29112861)
- Nanotubes, Carbon results in increased cellular response to DNA damage stimulus, in Spermatocytes, Cell Line, Mitochondria (PMID 27248475)
